Reaction: Dynorphin A (1-5) + 2 H(+) + Dynorphin A (6-8) = Dynorphin A 1-8 + H2O
Mass and charge balanced.
Compounds:
- Dynorphin A (1-5) (MNXM164752; biggM:CE2751), C28H37N5O7, charge 0, SMILES CC(C)C[C@@H](N=C(O)[C@H](CC1=CC=CC=C1)N=C(O)CN=C(O)CN=C(O)[C@H](N)CC1=CC=C(O)C=C1)C(=O)O
- H(+) (MNXM1; mnx:PROTON), H, charge 1, SMILES [H+]
- Dynorphin A (6-8) (MNXM51735; chebi:169292), C18H37N9O4, charge 0, SMILES CC[C@@H](C)[C@@H](NC(=O)[C@H](CCCN=C(N)N)NC(=O)[C@H](N)CCCN=C(N)N)C(=O)O
- Dynorphin A 1-8 (MNXM51736; biggM:CE2858), C46H74N14O10, charge 2, SMILES CC[C@H](C)[C@H](NC(=O)[C@@H](CCCNC(N)=[NH2+])NC(=O)[C@@H](CCCNC(N)=[NH2+])NC(=O)C(CC(C)C)NC(=O)[C@@H](CC1=CC=CC=C1)NC(=O)CNC(=O)CNC(=O)[C@@H]([NH3+])CC1=CC=C(O)C=C1)C(=O)[O-]
- H2O (WATER; mnx:WATER), H2O, charge 0, SMILES [H]O[H]

The same reaction in each source database:
- BiGG: Dynorphin A (1-5) + Dynorphin A (6-8) = H2O H2O + Dynorphin A 1-8
- VMH: Water + dynorphin A 1-8 => dynorphin A (1-5) + dynorphin A (6-8)

Names: RE1063

Source identifiers: BiGG RE1063C, VMH RE1063C
MetaNetX MNXR103499
